A mathematical model (Homo sapiens)

Compartments: Cell (size 1) GO:0005623

Species
- APC: initial 96.602; UniProt P25054 APC
- APC_Axin: symbol APCAxin; initial 0.0015; UniProt P25054 APC; UniProt O15169 AXIN1
- APC_Axin_GSK3b: symbol APCAxinGSK3B; initial 0.0076; UniProt P49841 GSK3B; UniProt P25054 APC; UniProt O15169 AXIN1
- APC_bCatenin: symbol APCBCatenin; initial 3.4392; UniProt P25054 APC; UniProt P35222 CTNNB1
- Akt: initial 200; UniProt P31749 AKT1
- Axin: initial 0.0008; UniProt O15169 AXIN1
- bCatenin: symbol BCatenin; initial 42.722; UniProt P35222 CTNNB1
- bRaf: symbol BRaf; initial 200; UniProt P15056 BRAF
- C3G: initial 500; UniProt Q13905 RAPGEF1
- Dsha: initial 0; UniProt O14640 DVL1
- Dshi: initial 100; UniProt O14640 DVL1
- EGF: initial 600; UniProt P01133 EGF
- ERK: initial 260; UniProt P27361 MAPK3
- GSK3b: symbol GSK3B; initial 49.137; UniProt P49841 GSK3B
- MEK: initial 680; UniProt Q02750 MAP2K1
- P90Rsk: initial 60; UniProt Q15418 RPS6KA1
- PI3K: initial 100
- PIP2: initial 700; CHEBI:0018348
- PIP3: initial 0; CHEBI:0016618
- PKCD: initial 0; UniProt Q05655 PRKCD
- PP2A: initial 240; UniProt P67775 PPP2CA
- PTEN: initial 270; UniProt P60484 PTEN
- RKIP: initial 20.909; UniProt P30086 PEBP1
- Raf1: initial 100; UniProt P04049 RAF1
- RafPPtase: initial 60; UniProt P67775 PPP2CA
- Rap1: initial 200; UniProt P62834 RAP1A
- Rap1_Gap: symbol Rap1Gap; initial 12; UniProt P47736 RAP1GAP
- Ras: initial 100; UniProt P01112 HRAS
- Ras_Gap: symbol RasGap; initial 100; UniProt P20936 RASA1
- SOS: initial 100; UniProt Q07889 SOS1
- TCF: initial 6.1879; UniProt Q9UJU2 LEF1
- bCatenin_TCF: symbol TCFBCatenin; initial 8.8121; UniProt P35222 CTNNB1; UniProt Q9UJU2 LEF1
- X: initial 10.263
- boundEGFR: symbol bEGFR; initial 0; UniProt P01133 EGF; UniProt P00533 EGFR
- freeEGFR: symbol fEGFR; initial 300; UniProt P00533 EGFR
- pAPC_pAxin_GSK3b: symbol pAPCpAxinGSK3B; initial 0.0153; UniProt P49841 GSK3B; UniProt O15169 AXIN1; UniProt P25054 APC
- pAPC_pAxin_GSK3b_bCatenin: symbol pAPCpAxinGSK3BBCatenin; initial 0.002; UniProt P25054 APC; UniProt P35222 CTNNB1; UniProt P49841 GSK3B; UniProt O15169 AXIN1
- pAPC_pAxin_GSK3b_pbCatenin: symbol pAPCpAxinGSK3BpBCatenin; initial 0.002; UniProt P25054 APC; UniProt O15169 AXIN1; UniProt P49841 GSK3B; UniProt P35222 CTNNB1
- pAkt: initial 0; UniProt P31749 AKT1
- pbCatenin: symbol pBCatenin; initial 0.9881; UniProt P35222 CTNNB1
- pbRaf: symbol pBRaf; initial 0; UniProt P15056 BRAF
- pC3G: initial 0; UniProt P01024 C3
- pEGFR: initial 0.05; fixed; UniProt P00533 EGFR
- pERK: initial 0; UniProt P28482 MAPK1
- pGSK3b: symbol pGSK3B; initial 0.85544; UniProt P49841 GSK3B
- pMEK: initial 0; UniProt Q02750 MAP2K1
- pP90Rsk: initial 0; UniProt Q15418 RPS6KA1
- pPI3K: initial 0
- pRKIP: initial 0.8619; UniProt P30086 PEBP1
- pRaf1: initial 0; UniProt P04049 RAF1
- pRap1: initial 0; UniProt P62834 RAP1A
- pRas: initial 0; UniProt P62070 RRAS2
- pSOS: initial 0; UniProt Q07889 SOS1
- null: initial 1

Reactions
1. EGFR dephosphorylation: pEGFR <=> freeEGFR
   rate = Cell * Function_for_EGFR_dephosphorylation(V1, Cell)
   GO:0038004
2. Raf1 dephosphorylation (RafPPtase modifier): RafPPtase + pRaf1 <=> RafPPtase + Raf1
   rate = Cell * Function_for_Raf1_dephosphorylation__RafPPtase_modifier(Kcat10a, Km10a, RafPPtase, Cell, pRaf1)
   GO:0000185
3. Raf1 dephosphorylation (pAkt modifier): pAkt + pRaf1 <=> pAkt + Raf1
   rate = Cell * Function_for_Raf1_dephosphorylation__pAkt_modifier(Kcat10b, Km10b, Cell, pAkt, pRaf1)
   GO:0051390
4. MEK phosphorylation (pbRaf modifier): pbRaf + MEK <=> pbRaf + pMEK
   rate = Cell * Function_for_MEK_phosphorylation__pbRaf_modifier(Kcat11a, Km11a, MEK, Cell, pBRaf)
   GO:0000186, GI:0004709, EC 2.7.11.1
5. MEK phosphorylation (pRaf1, pRKIP and RKIP modifiers): pRKIP + pRaf1 + MEK <=> pRKIP + pRaf1 + pMEK
   modifier: RKIP (lowers the rate)
   rate = Cell * Function_for_MEK_phosphorylation__pRaf1__pRKIP_and_RKIP_modifiers(MEK, RKIP, Cell, k11b1, k11b2, pRKIP, pRaf1)
   GO:0004709, GO:0000186, EC 2.7.11.1
6. MEK dephosphorylation (PP2A modifer): pMEK + PP2A <=> MEK + PP2A
   rate = Cell * Function_for_MEK_dephosphorylation__PP2A_modifer(Kcat12, Km12, PP2A, Cell, pMEK)
   GO:0051389
7. ERK phosphorylation (pMEK modifier): pMEK + ERK <=> pMEK + pERK
   rate = Cell * Function_for_ERK_phosphorylation__pMEK_modifier(ERK, Kcat13, Km13, Cell, pMEK)
   GO:0004708, GO:0000187, EC 2.7.12.2
8. ERK dephosphorylation (PP2A modifer): pERK + PP2A <=> ERK + PP2A
   rate = Cell * Function_for_ERK_dephosphorylation__PP2A_modifer(Kcat14, Km14, PP2A, Cell, pERK)
   GO:0000188
9. RKIP phosphorylation (pERK modifier): pERK + RKIP <=> pERK + pRKIP
   rate = Cell * Function_for_RKIP_phosphorylation__pERK_modifier(RKIP, Cell, k15a, pERK, pRKIP)
   GO:0016310
10. RKIP dephosphorylation: pRKIP <=> RKIP
   rate = Cell * Function_for_RKIP_dephosphorylation(V15b, Cell, pRKIP)
   GO:0016311
11. RKIP degradation: RKIP <=> null
   rate = Cell * Function_for_RKIP_degradation(RKIP, Cell, k15c)
   GO:0030163
12. bRaf phosphorylation (pRas modifier): pRas + bRaf <=> pRas + pbRaf
   rate = Cell * Function_for_bRaf_phosphorylation__pRas_modifier(BRaf, Kcat16a, Km16a, Cell, pRas)
   GO:0016310
13. bRaf phosphorylation (pRap1 modifier): pRap1 + bRaf <=> pRap1 + pbRaf
   rate = Cell * Function_for_bRaf_phosphorylation__pRap1_modifier(BRaf, Kcat16b, Km16b, Cell, pRap1)
   GO:0016310
14. P90Rsk dephosphorylation: pP90Rsk <=> P90Rsk
   rate = Cell * Function_for_P90Rsk_dephosphorylation(Cell, k18a, pP90Rsk)
   GO:0016311
15. P90Rsk phosphorylation (pERK modifier): pERK + P90Rsk <=> pERK + pP90Rsk
   rate = Cell * Function_for_P90Rsk_phosphorylation__pERK_modifier(Kcat18b, Km18b, P90Rsk, Cell, pERK)
   GO:0016311
16. PI3K phosphorylation (boundEGFR modifier): boundEGFR + PI3K <=> boundEGFR + pPI3K
   rate = Cell * Function_for_PI3K_phosphorylation__boundEGFR_modifier(Kcat19a, Km19a, PI3K, bEGFR, Cell)
   GO:0016310
17. PI3K phosphorylation (pRas modifier): PI3K <=> pPI3K
   modifier: pRas (raises the rate)
   rate = Cell * Function_for_PI3K_phosphorylation__pRas_modifier(Kcat19b, Km19b, PI3K, Cell, pRas)
   GO:0016310
18. PI3K dephosphorylation: pPI3K <=> PI3K
   rate = Cell * Function_for_PI3K_dephosphorylation(Cell, k19c, pPI3K)
   GO:0016311
19. EGFR binding: freeEGFR + EGF <=> boundEGFR
   rate = Cell * Function_for_EGFR_binding(EGF, bEGFR, Cell, fEGFR, k21, k22)
   GO:0070851
20. PIP2 phosphorylated to PIP3: pPI3K + PIP2 <=> pPI3K + PIP3
   rate = Cell * Function_for_PIP2_phosphorylated_to_PIP3(Kcat20, Km20, PIP2, Cell, pPI3K)
   GO:0016310
21. PIP3 dephosphorylated to PIP2: PTEN + PIP3 <=> PTEN + PIP2
   rate = Cell * Function_for_PIP3_dephosphorylated_to_PIP2(Kcat21, Km21, PIP3, PTEN, Cell)
   GO:0016311
22. Akt phosphorylation (PIP3 modifier): PIP3 + Akt <=> PIP3 + pAkt
   rate = Cell * Function_for_Akt_phosphorylation__PIP3_modifier(Akt, Kcat22a, Km22a, PIP3, Cell)
   GO:0016310
23. Akt dephosphorylation : pAkt <=> Akt
   rate = Cell * Function_for_Akt_dephosphorylation(Kcat22b, Km22b, Cell, pAkt)
   GO:0016311
24. C3G phosphorylation (boundEGFR modifier): boundEGFR + C3G <=> boundEGFR + pC3G
   rate = Cell * Function_for_C3G_phosphorylation__boundEGFR_modifier(C3G, Kcat23a, Km23a, bEGFR, Cell)
   GO:0016310
25. C3G dephosphorylation: pC3G <=> C3G
   rate = Cell * Function_for_C3G_dephosphorylation(Cell, k23b, pC3G)
   GO:0016311
26. Rap1 phosphorylation (pC3G modifier): pC3G + Rap1 <=> pC3G + pRap1
   rate = Cell * Function_for_Rap1_phosphorylation__pC3G_modifier(Kcat24, Km24, Rap1, Cell, pC3G)
   GO:0016310
27. Rap1 dephosphorylation (Rap1_GAP modifer): Rap1_Gap + pRap1 <=> Rap1_Gap + Rap1
   rate = Cell * Function_for_Rap1_dephosphorylation__Rap1_GAP_modifer(Kcat25, Km25, Rap1Gap, Cell, pRap1)
   GO:0016311
28. PKCD synthesis: GSK3b <=> GSK3b + PKCD
   rate = Cell * Function_for_PKCD_synthesis(GSK3B, V26a, Cell, k26a)
   GO:0009058
29. PKCD degradation: PKCD <=> null
   rate = Cell * Function_for_PKCD_degradation(PKCD, Cell, k26b)
   GO:0030163
30. GSK3b phosphorylation (pERK modifier): pERK + GSK3b <=> pERK + pGSK3b
   rate = Cell * Function_for_GSK3b_phosphorylation__pERK_modifier(GSK3B, Kcat27a, Cell, pERK)
   GO:0016310
31. GSK3b phosphorylation (pAkt modifier): pAkt + GSK3b <=> pAkt + pGSK3b
   rate = Cell * Function_for_GSK3b_phosphorylation__pAkt_modifier(GSK3B, Kcat27b, Cell, pAkt)
   GO:0016310
32. GSK3b synthesis: RKIP <=> RKIP + GSK3b
   rate = Cell * Function_for_GSK3b_synthesis(RKIP, Cell, k27c)
   GO:0009058
33. GSK3b dephosphorylation: pGSK3b <=> GSK3b
   rate = Cell * Function_for_GSK3b_dephosphorylation(Kcat27d, Cell, pGSK3B)
   GO:0016311
34. Dsh activation: Dshi <=> Dsha
   rate = Cell * Function_for_Dsh_activation(Dshi, W, Cell, k28)
   GO:0072376
35. Dsh deactivation: Dsha <=> Dshi
   rate = Cell * Function_for_Dsh_deactivation(Dsha, Cell, k29)
   GO:2000257
36. freeEGFR degradation: freeEGFR <=> null
   rate = Cell * Function_for_freeEGFR_degradation(Cell, fEGFR, k3)
   GO:0030163
37. APC_Axin_GSK3b complex disassembly (Dsha modifier): Dsha + APC_Axin_GSK3b <=> GSK3b + APC_Axin + Dsha
   rate = Cell * Function_for_APC_Axin_GSK3b_complex_disassembly__Dsha_modifier(APCAxinGSK3B, Dsha, Cell, k30)
   GO:0043624
38. APC_Axin_GSK3b complex formation: APC_Axin + GSK3b <=> APC_Axin_GSK3b
   rate = Cell * Function_for_APC_Axin_GSK3b_complex_formation(APCAxin, APCAxinGSK3B, GSK3B, Cell, k311, k312)
   GO:0005515
39. APC and Axin phosphorylation (in compound): APC_Axin_GSK3b <=> pAPC_pAxin_GSK3b
   rate = Cell * Function_for_APC_and_Axin_phosphorylation__in_compound(APCAxinGSK3B, Cell, k32a)
   GO:0016310
40. APC and Axin dephosphorylation (in compound): pAPC_pAxin_GSK3b <=> APC_Axin_GSK3b
   rate = Cell * Function_for_APC_and_Axin_dephosphorylation__in_compound(Cell, k32b, pAPCpAxinGSK3B)
   GO:0016311
41. APC_Axin complex formation: APC + Axin <=> APC_Axin
   rate = Cell * APC_Axin_complex_formation(APC, APCAxin, Axin, Cell, k33a1, k33a2)
   GO:0005515
42. Axin degradation: Axin <=> null
   rate = Cell * Function_for_Axin_degradation(Axin, Cell, k33b)
   GO:0030163
43. Axin synthesis: bCatenin + bCatenin_TCF <=> bCatenin + bCatenin_TCF + Axin
   rate = Cell * Function_for_Axin_synthesis(BCatenin, TCFBCatenin, Cell, k33c1, k33c2)
   GO:0045727
44. pAPC_pAxin_GSK3b_bCatenin complex formation: bCatenin + pAPC_pAxin_GSK3b <=> pAPC_pAxin_GSK3b_bCatenin
   rate = Cell * Function_for_pAPC_pAxin_GSK3b_bCatenin_complex_formation(BCatenin, Cell, k341, k342, pAPCpAxinGSK3B, pAPCpAxinGSK3BBCatenin)
   GO:0005515
45. bCatenin phosphorylation (in compond): pAPC_pAxin_GSK3b_bCatenin <=> pAPC_pAxin_GSK3b_pbCatenin
   rate = Cell * Function_for_bCatenin_phosphorylation__in_compound(Cell, k35, pAPCpAxinGSK3BBCatenin)
   GO:0016310
46. pAPC_pAxin_GSK3b_pbCatenin complex disassembly: pAPC_pAxin_GSK3b_pbCatenin <=> pbCatenin + pAPC_pAxin_GSK3b
   rate = Cell * Function_for_pAPC_pAxin_GSK3b_pbCatenin_complex_disassembly(Cell, k36, pAPCpAxinGSK3BpBCatenin)
   GO:0043624
47. APC_bCatenin complex formation: bCatenin + APC <=> APC_bCatenin
   rate = Cell * Function_for_APC_bCatenin_complex_formation(APC, APCBCatenin, BCatenin, Cell, k37a1, k37a2)
   GO:0043624
48. bCatenin synthesis: null <=> bCatenin
   rate = Cell * Function_for_bCatenin_synthesis(V37b, Cell)
   GO:0045727
49. bCatenin degradation: bCatenin <=> null
   rate = Cell * Function_for_bCatenin_degradation(BCatenin, Cell, k37c)
   GO:0030163
50. bCatenin_TCF complex binding: TCF + bCatenin <=> bCatenin_TCF
   rate = Cell * Function_for_bCatenin_TCF_complex_binding(BCatenin, TCF, TCFBCatenin, Cell, k381, k382)
   GO:0005515
51. X synthesis: bCatenin_TCF <=> X + bCatenin_TCF
   rate = Cell * Function_for_X_synthesis(Km39, TCFBCatenin, Cell, k39)
   GO:0009058
52. boundEGFR degradation: boundEGFR <=> null
   rate = Cell * Function_for_boundEGFR_degradation(bEGFR, Cell, k4)
   GO:0030163
53. X degradation: X <=> null
   rate = Cell * Function_for_X_degradation(X, Cell, k40)
   GO:0030163
54. pbCatenin degradation: pbCatenin <=> null
   rate = Cell * Function_for_pbCatenin_degradation(Cell, k41, pBCatenin)
   GO:0030163
55. SOS phosphorylation (PKCD. pERK and boundEGFR modifiers) : PKCD + pERK + boundEGFR + SOS <=> PKCD + pERK + boundEGFR + pSOS
   rate = Cell * Function_for_SOS_phosphorylation__PKCD__pERK_and_boundEGFR_modifiers_(PKCD, bEGFR, Cell, k51, k52, k53, k54, pERK)
   GO:0016310
56. SOS dephosphorylation: pSOS <=> SOS
   rate = Cell * Function_for_SOS_dephosphorylation(Cell, k6a, pSOS)
   GO:0016311
57. SOS dephosphorylation (pP90Rsk modifier): pP90Rsk + pSOS <=> pP90Rsk + SOS
   rate = Cell * Function_for_SOS_dephosphorylation__pP90Rsk_modifier(Kcat6b, Km6b, Cell, pP90Rsk, pSOS)
   GO:0016311
58. Ras phosphorylation (pSOS modifier): pSOS + Ras <=> pSOS + pRas
   rate = Cell * Function_for_Ras_phosphorylation__pSOS_modifier(Kcat7, Km7, Ras, Cell, pSOS)
   GO:0016310
59. Ras synthesis: null <=> Ras
   rate = Cell * Function_for_Ras_synthesis(V8a, Cell)
   GO:0045727
60. Ras dephosphorylation (Ras_Gap modifier): Ras_Gap + pRas <=> Ras_Gap + Ras
   rate = Cell * Function_for_Ras_dephosphorylation__Ras_Gap_modifier(Kcat8b, Km8b, RasGap, Cell, pRas)
   GO:0016311
61. Raf1 phosphorylation (pRas modifier): pRas + Raf1 <=> pRas + pRaf1
   rate = Cell * Function_for_Raf1_phosphorylation__pRas_modifier(Kcat9a, Km9a, Raf1, Cell, pRas)
   GO:0016310
62. Raf1 phosphorylation (X modifier): X + Raf1 <=> X + pRaf1
   rate = Cell * Function_for_Raf1_phosphorylation__X_modifier(Km9b, Raf1, W, X, Cell, k9b)
   GO:0016310

Functions
- Function_for_EGFR_dephosphorylation(V1, Cell) = V1 / Cell
- Function_for_Raf1_dephosphorylation__RafPPtase_modifier(Kcat10a, Km10a, RafPPtase, Cell, pRaf1) = Kcat10a * RafPPtase * pRaf1 / (pRaf1 + Km10a) / Cell
- Function_for_Raf1_dephosphorylation__pAkt_modifier(Kcat10b, Km10b, Cell, pAkt, pRaf1) = Kcat10b * pAkt * pRaf1 / (pRaf1 + Km10b) / Cell
- Function_for_MEK_phosphorylation__pbRaf_modifier(Kcat11a, Km11a, MEK, Cell, pBRaf) = Kcat11a * pBRaf * MEK / (MEK + Km11a) / Cell
- Function_for_MEK_phosphorylation__pRaf1__pRKIP_and_RKIP_modifiers(MEK, RKIP, Cell, k11b1, k11b2, pRKIP, pRaf1) = k11b1 * pRaf1 * MEK / (1 + ((RKIP - pRKIP) / k11b2)^2) / Cell
- Function_for_MEK_dephosphorylation__PP2A_modifer(Kcat12, Km12, PP2A, Cell, pMEK) = Kcat12 * PP2A * pMEK / (pMEK + Km12) / Cell
- Function_for_ERK_phosphorylation__pMEK_modifier(ERK, Kcat13, Km13, Cell, pMEK) = Kcat13 * pMEK * ERK / (ERK + Km13) / Cell
- Function_for_ERK_dephosphorylation__PP2A_modifer(Kcat14, Km14, PP2A, Cell, pERK) = Kcat14 * PP2A * pERK / (pERK + Km14) / Cell
- Function_for_RKIP_phosphorylation__pERK_modifier(RKIP, Cell, k15a, pERK, pRKIP) = k15a * pERK * (RKIP - pRKIP) / Cell
- Function_for_RKIP_dephosphorylation(V15b, Cell, pRKIP) = V15b * pRKIP / Cell
- Function_for_RKIP_degradation(RKIP, Cell, k15c) = k15c * RKIP / Cell
- Function_for_bRaf_phosphorylation__pRas_modifier(BRaf, Kcat16a, Km16a, Cell, pRas) = Kcat16a * pRas * BRaf / (BRaf + Km16a) / Cell
- Function_for_bRaf_phosphorylation__pRap1_modifier(BRaf, Kcat16b, Km16b, Cell, pRap1) = Kcat16b * pRap1 * BRaf / (BRaf + Km16b) / Cell
- Function_for_P90Rsk_dephosphorylation(Cell, k18a, pP90Rsk) = k18a * pP90Rsk / Cell
- Function_for_P90Rsk_phosphorylation__pERK_modifier(Kcat18b, Km18b, P90Rsk, Cell, pERK) = Kcat18b * pERK * P90Rsk / (P90Rsk + Km18b) / Cell
- Function_for_PI3K_phosphorylation__boundEGFR_modifier(Kcat19a, Km19a, PI3K, bEGFR, Cell) = Kcat19a * bEGFR * PI3K / (PI3K + Km19a) / Cell
- Function_for_PI3K_phosphorylation__pRas_modifier(Kcat19b, Km19b, PI3K, Cell, pRas) = Kcat19b * pRas * PI3K / (PI3K + Km19b) / Cell
- Function_for_PI3K_dephosphorylation(Cell, k19c, pPI3K) = k19c * pPI3K / Cell
- Function_for_EGFR_binding(EGF, bEGFR, Cell, fEGFR, k21, k22) = (k21 * EGF * fEGFR - k22 * bEGFR) / Cell
- Function_for_PIP2_phosphorylated_to_PIP3(Kcat20, Km20, PIP2, Cell, pPI3K) = Kcat20 * pPI3K * PIP2 / (PIP2 + Km20) / Cell
- Function_for_PIP3_dephosphorylated_to_PIP2(Kcat21, Km21, PIP3, PTEN, Cell) = Kcat21 * PTEN * PIP3 / (PIP3 + Km21) / Cell
- Function_for_Akt_phosphorylation__PIP3_modifier(Akt, Kcat22a, Km22a, PIP3, Cell) = Kcat22a * PIP3 * Akt / (Akt + Km22a) / Cell
- Function_for_Akt_dephosphorylation(Kcat22b, Km22b, Cell, pAkt) = Kcat22b * pAkt / (Km22b + pAkt) / Cell
- Function_for_C3G_phosphorylation__boundEGFR_modifier(C3G, Kcat23a, Km23a, bEGFR, Cell) = Kcat23a * bEGFR * C3G / (C3G + Km23a) / Cell
- Function_for_C3G_dephosphorylation(Cell, k23b, pC3G) = k23b * pC3G / Cell
- Function_for_Rap1_phosphorylation__pC3G_modifier(Kcat24, Km24, Rap1, Cell, pC3G) = Kcat24 * pC3G * Rap1 / (Rap1 + Km24) / Cell
- Function_for_Rap1_dephosphorylation__Rap1_GAP_modifer(Kcat25, Km25, Rap1Gap, Cell, pRap1) = Kcat25 * Rap1Gap * pRap1 / (pRap1 + Km25) / Cell
- Function_for_PKCD_synthesis(GSK3B, V26a, Cell, k26a) = V26a / (1 + (GSK3B / k26a)^2.5) / Cell
- Function_for_PKCD_degradation(PKCD, Cell, k26b) = k26b * PKCD / Cell
- Function_for_GSK3b_phosphorylation__pERK_modifier(GSK3B, Kcat27a, Cell, pERK) = Kcat27a * GSK3B * pERK / Cell
- Function_for_GSK3b_phosphorylation__pAkt_modifier(GSK3B, Kcat27b, Cell, pAkt) = Kcat27b * GSK3B * pAkt / Cell
- Function_for_GSK3b_synthesis(RKIP, Cell, k27c) = k27c * RKIP / Cell
- Function_for_GSK3b_dephosphorylation(Kcat27d, Cell, pGSK3B) = Kcat27d * pGSK3B / Cell
- Function_for_Dsh_activation(Dshi, W, Cell, k28) = k28 * Dshi * W / Cell
- Function_for_Dsh_deactivation(Dsha, Cell, k29) = k29 * Dsha / Cell
- Function_for_freeEGFR_degradation(Cell, fEGFR, k3) = k3 * fEGFR / Cell
- Function_for_APC_Axin_GSK3b_complex_disassembly__Dsha_modifier(APCAxinGSK3B, Dsha, Cell, k30) = k30 * Dsha * APCAxinGSK3B / Cell
- Function_for_APC_Axin_GSK3b_complex_formation(APCAxin, APCAxinGSK3B, GSK3B, Cell, k311, k312) = (k311 * GSK3B * APCAxin - k312 * APCAxinGSK3B) / Cell
- Function_for_APC_and_Axin_phosphorylation__in_compound(APCAxinGSK3B, Cell, k32a) = k32a * APCAxinGSK3B / Cell
- Function_for_APC_and_Axin_dephosphorylation__in_compound(Cell, k32b, pAPCpAxinGSK3B) = k32b * pAPCpAxinGSK3B / Cell
- APC_Axin_complex_formation(APC, APCAxin, Axin, Cell, k33a1, k33a2) = (k33a1 * Axin * APC - k33a2 * APCAxin) / Cell
- Function_for_Axin_degradation(Axin, Cell, k33b) = k33b * Axin / Cell
- Function_for_Axin_synthesis(BCatenin, TCFBCatenin, Cell, k33c1, k33c2) = (k33c1 + k33c2 * (TCFBCatenin + BCatenin)) / Cell
- Function_for_pAPC_pAxin_GSK3b_bCatenin_complex_formation(BCatenin, Cell, k341, k342, pAPCpAxinGSK3B, pAPCpAxinGSK3BBCatenin) = (k341 * pAPCpAxinGSK3B * BCatenin - k342 * pAPCpAxinGSK3BBCatenin) / Cell
- Function_for_bCatenin_phosphorylation__in_compound(Cell, k35, pAPCpAxinGSK3BBCatenin) = k35 * pAPCpAxinGSK3BBCatenin / Cell
- Function_for_pAPC_pAxin_GSK3b_pbCatenin_complex_disassembly(Cell, k36, pAPCpAxinGSK3BpBCatenin) = k36 * pAPCpAxinGSK3BpBCatenin / Cell
- Function_for_APC_bCatenin_complex_formation(APC, APCBCatenin, BCatenin, Cell, k37a1, k37a2) = (k37a1 * APC * BCatenin - k37a2 * APCBCatenin) / Cell
- Function_for_bCatenin_synthesis(V37b, Cell) = V37b / Cell
- Function_for_bCatenin_degradation(BCatenin, Cell, k37c) = k37c * BCatenin / Cell
- Function_for_bCatenin_TCF_complex_binding(BCatenin, TCF, TCFBCatenin, Cell, k381, k382) = (k381 * BCatenin * TCF - k382 * TCFBCatenin) / Cell
- Function_for_X_synthesis(Km39, TCFBCatenin, Cell, k39) = k39 * TCFBCatenin^2 / (Km39^2 + TCFBCatenin^2) / Cell
- Function_for_boundEGFR_degradation(bEGFR, Cell, k4) = k4 * bEGFR / Cell
- Function_for_X_degradation(X, Cell, k40) = k40 * X / Cell
- Function_for_pbCatenin_degradation(Cell, k41, pBCatenin) = k41 * pBCatenin / Cell
- Function_for_SOS_phosphorylation__PKCD__pERK_and_boundEGFR_modifiers_(PKCD, bEGFR, Cell, k51, k52, k53, k54, pERK) = (k51 * bEGFR + k52 + k53 * PKCD) / (1 + pERK / k54) / Cell
- Function_for_SOS_dephosphorylation(Cell, k6a, pSOS) = k6a * pSOS / Cell
- Function_for_SOS_dephosphorylation__pP90Rsk_modifier(Kcat6b, Km6b, Cell, pP90Rsk, pSOS) = Kcat6b * pP90Rsk * pSOS / (pSOS + Km6b) / Cell
- Function_for_Ras_phosphorylation__pSOS_modifier(Kcat7, Km7, Ras, Cell, pSOS) = Kcat7 * pSOS * Ras / (Ras + Km7) / Cell
- Function_for_Ras_synthesis(V8a, Cell) = V8a / Cell
- Function_for_Ras_dephosphorylation__Ras_Gap_modifier(Kcat8b, Km8b, RasGap, Cell, pRas) = Kcat8b * RasGap * pRas / (pRas + Km8b) / Cell
- Function_for_Raf1_phosphorylation__pRas_modifier(Kcat9a, Km9a, Raf1, Cell, pRas) = Kcat9a * pRas * Raf1 / (Raf1 + Km9a) / Cell
- Function_for_Raf1_phosphorylation__X_modifier(Km9b, Raf1, W, X, Cell, k9b) = k9b * W * X * Raf1 / (Km9b + Raf1) / Cell

Parameters
Kcat10a = 0.12633; Kcat10b = 15.1212; Kcat11a = 185.76; Kcat12 = 2.8324; Kcat13 = 9.8537; Kcat14 = 8.8912; Kcat16a = 0.8841; Kcat16b = 0.8841; Kcat18b = 0.02137; Kcat19a = 10.6737; Kcat19b = 0.07711; Kcat20 = 4
Kcat21 = 5.5; Kcat22a = 0.33; Kcat22b = 48.667; Kcat23a = 694.73; Kcat24 = 32.344; Kcat25 = 1509.4; Kcat27a = 0.002; Kcat27b = 0.04596; Kcat27d = 0.01541; Kcat6b = 1611.97; Kcat7 = 32.644; Kcat8b = 1509.36
Kcat9a = 0.884096; Km10a = 1061.7; Km10b = 119355; Km11a = 4.7684e+06; Km12 = 518750; Km13 = 1.0073e+06; Km14 = 3.4965e+06; Km16a = 62645; Km16b = 62464.6; Km18b = 763523; Km19a = 184912; Km19b = 272056
Km20 = 4; Km21 = 0.08; Km22a = 100; Km22b = 100; Km23a = 6.0861e+06; Km24 = 35954.3; Km25 = 1.4324e+06; Km39 = 15; Km6b = 896896; Km7 = 35954.3; Km8b = 1.43241e+06; Km9a = 62464.6
Km9b = 15; V1 = 100; V15b = 4; V26a = 0.00154; V37b = 0.00705; V8a = 0.0717; W = 0; k11b1 = 1.1167e-05; k11b2 = 120; k15a = 1.3; k15c = 0.00193; k18a = 0.005
k19c = 0.005; k21 = 2.18503e-05; k22 = 0.121008; k23b = 2.5; k26a = 20; k26b = 0.000385; k27c = 0.00015; k28 = 0.003; k29 = 0.003; k3 = 0.00125; k30 = 0.000833; k311 = 0.001515
k312 = 0.01515; k32a = 0.00445; k32b = 0.002217; k33a1 = 0.01667; k33a2 = 0.8333; k33b = 0.002783; k33c1 = 1.37e-06; k33c2 = 1.667e-08; k341 = 0.01667; k342 = 2; k35 = 3.433; k36 = 3.433
k37a1 = 0.01667; k37a2 = 20; k37c = 4.283e-06; k381 = 0.01667; k382 = 0.5; k39 = 0.01; k4 = 0.2; k40 = 0.00025; k41 = 0.00695; k51 = 0.003465; k52 = 3.85e-05; k53 = 0.00028833
k54 = 1.5; k6a = 2.5; k9b = 0.025

This is Padala2017- ERK, PI3K/Akt and Wnt signalling network (bRaf mutated) (BioModels BIOMD0000000653).

Organism: Homo sapiens
Publication: PMID 28367561, PMID 21391741
Annotated as: GO:0043408, GO:0060828, GO:0051896, PW:0000605, KEGG map04010, KEGG map04151, KEGG map04310, GO:0000165

Padala2017- ERK, PI3K/Akt and Wnt signalling network (bRaf mutated)
Crosstalk model of the ERK, Wnt and Akt signalling pathways with bRaf mutation
This model is described in the article:
Cancerous perturbations within the ERK, PI3K/Akt, and Wnt/?-catenin signaling network constitutively activate inter-pathway positive feedback loops.
Padala RR, Karnawat R, Viswanathan SB, Thakkar AV, Das AB.
Mol Biosyst 2017 May; 13(5): 830-840
Abstract:
Perturbations in molecular signaling pathways are a result of genetic or epigenetic alterations, which may lead to malignant transformation of cells. Despite cellular robustness, specific genetic or epigenetic changes of any gene can trigger a cascade of failures, which result in the malfunctioning of cell signaling pathways and lead to cancer phenotypes. The extent of cellular robustness has a link with the architecture of the network such as feedback and feedforward loops. Perturbation in components within feedback loops causes a transition from a regulated to a persistently activated state and results in uncontrolled cell growth. This work represents the mathematical and quantitative modeling of ERK, PI3K/Akt, and Wnt/?-catenin signaling crosstalk to show the dynamics of signaling responses during genetic and epigenetic changes in cancer. ERK, PI3K/Akt, and Wnt/?-catenin signaling crosstalk networks include both intra and inter-pathway feedback loops which function in a controlled fashion in a healthy cell. Our results show that cancerous perturbations of components such as EGFR, Ras, B-Raf, PTEN, and components of the destruction complex cause extreme fragility in the network and constitutively activate inter-pathway positive feedback loops. We observed that the aberrant signaling response due to the failure of specific network components is transmitted throughout the network via crosstalk, generating an additive effect on cancer growth and proliferation.